Target: PTGR3
Organism: Homo sapiens
Identifier: Q8N4Q0
Protein name: Prostaglandin reductase 3

Regulation collected from pathway and interaction resources:
1. AR (Androgen receptor) regulates transcription of PTGR3 [HTRIdb; PMID 20610535]

Intercellular roles and location: intracellular